Left side:
- 1,2-dihexadecanoyl-sn-glycero-3-phosphocholine: CHEBI:72999; formula C40H80NO8P, charge 0; SMILES CCCCCCCCCCCCCCCC(=O)OC[C@H](COP(=O)([O-])OCC[N+](C)(C)C)OC(=O)CCCCCCCCCCCCCCC
- H2O [water]: CHEBI:15377; formula H2O, charge 0; SMILES O
Right side:
- 1,2-dihexadecanoyl-sn-glycero-3-phosphate [1,2-dihexadecanoyl-sn-glycerol-3-phosphate(2−)]: CHEBI:72859; formula C35H67O8P, charge -2; SMILES CCCCCCCCCCCCCCCC(=O)OC[C@H](COP(=O)([O-])[O-])OC(=O)CCCCCCCCCCCCCCC
- choline: CHEBI:15354; formula C5H14NO, charge 1; SMILES C[N+](C)(C)CCO
- H(+) [hydron]: CHEBI:15378; formula H, charge 1; SMILES [H+]
Reaction SMILES (left to right): CCCCCCCCCCCCCCCC(=O)OC[C@H](COP(=O)([O-])OCC[N+](C)(C)C)OC(=O)CCCCCCCCCCCCCCC.[H]O[H]>>CCCCCCCCCCCCCCCC(=O)OC[C@H](COP(=O)([O-])[O-])OC(=O)CCCCCCCCCCCCCCC.C[N+](C)(C)CCO.[H+]
Status: approved, chemically balanced.

Enzymes curated in Swiss-Prot (7 proteins, 4 organisms):
- Homo sapiens (Human): PLD2, Phospholipase D2 (O14939; physiological direction left-to-right; experimental; PMID:9582313); PLD1, Phospholipase D1 (Q13393; physiological direction left-to-right; experimental; PMID:8530346, PMID:9582313)
- Mus musculus (Mouse): Pld2, Phospholipase D2 (P97813; physiological direction left-to-right; experimental; PMID:21085684); Pld1, Phospholipase D1 (Q9Z280; physiological direction left-to-right; by similarity)
- Bos taurus (Bovine): PLD2, Phospholipase D2 (Q0V8L6; physiological direction left-to-right; by similarity)
- Rattus norvegicus (Rat): Pld1, Phospholipase D1 (P70496; physiological direction left-to-right; by similarity); Pld2, Phospholipase D2 (P70498; physiological direction left-to-right; by similarity)

Literature: PMID:21085684, PMID:8530346, PMID:9582313

These participants make up RHEA:44872: 1,2-dihexadecanoyl-sn-glycero-3-phosphocholine + H2O = 1,2-dihexadecanoyl-sn-glycero-3-phosphate + choline + H(+)
